Text mining of the figure suggests these Homo sapiens genes: STAT3, ANXA2, TFEB, S100A10, ULK1

Caption: ANXA2 inhibits apoptosis primarily through two mechanisms involving autophagy. On the one hand, ANXA2 enhances ATG7 transcription via an mTORC1-dependent pathway or facilitates transcription factor EB (TFEB) nuclear translocation to regulate Atg proteins, thereby modulating autophagy. On the other hand, ANXA2 induces autophagy by promoting plasma membrane invagination to form Atg16L+ vesicles or by regulating UNC51-like kinase-1 (ULK1) localization to facilitate autophagosome formation
Paper: ANXA2 in cancer: aberrant regulation of tumour cell apoptosis and its immune interactions. Le Huang, et al. Cell Death Discov. 2025;11(NA). PMC12000292, F2
Pathway figure: ANXA2-induced autophagy inhibits apoptosis in tumour cells
